Reaction: diphosphate + CO2 + 2-Demethylmenaquinone 6 = 1,4-dihydroxy-2-naphthoate + all-trans-hexaprenyl diphosphate
Not balanced or not checked.
Compounds:
- diphosphate (MNXM11; chebi:33019), HO7P2, charge -3, SMILES [H]OP(=O)([O-])OP(=O)([O-])[O-]
- CO2 (MNXM13; chebi:16526), CO2, charge 0, SMILES O=C=O
- 2-Demethylmenaquinone 6 (MNXM6065; biggM:2dmmq6)
- 1,4-dihydroxy-2-naphthoate (MNXM552; chebi:11173), C11H7O4, charge -1, SMILES O=C([O-])C1=C(O)C2=C(C=CC=C2)C(O)=C1
- all-trans-hexaprenyl diphosphate (MNXM726465; chebi:58179), C30H49O7P2, charge -3, SMILES CC(C)=CCC/C(C)=C/CC/C(C)=C/CC/C(C)=C/CC/C(C)=C/CC/C(C)=C/COP(=O)([O-])OP(=O)([O-])[O-]

The same reaction in each source database:
- ModelSEED: all-trans-Hexaprenyl diphosphate + 1-4-Dihydroxy-2-naphthoate = CO2 + PPi + 2 H+ + 2-Demethylmenaquinone6

Names: 1-4-dihydroxy-2-naphthoate-hexaprenyltransferase; DHNAHT

Source identifiers: ModelSEED rxn13449
MetaNetX MNXR137493
